Curated chemical-gene interactions, Comparative Toxicogenomics Database
Organism: Homo sapiens

The compound results in increased cleavage of protein:
- CASP3, CASP9, GSN (PMID 21562047)
- PARP1 (PMID 28947240)

The compound results in decreased expression of protein:
- BIRC5 (PMID 28947240)

Interactions in context:
- [the compound co-treated with Vorinostat] affects the activity of BAK1 protein (PMID 21652541)
- [the compound co-treated with Vorinostat] affects the activity of BAX protein (PMID 21652541)
- [MTOR protein affects the susceptibility to the compound] which affects the expression of BIRC5 protein (PMID 28947240)
- the compound promotes the reaction [Everolimus results in decreased expression of BIRC5 protein] (PMID 28947240)
- [the compound co-treated with GSK923295] results in increased activity of CASP3 protein (PMID 38258067)
- [the compound co-treated with Vorinostat] results in increased activity of CASP3 protein (PMID 21652541)
- MTOR protein affects the susceptibility to the compound (PMID 28947240)
- [MTOR protein affects the susceptibility to the compound] which affects the cleavage of PARP1 protein (PMID 28947240)
- [the compound co-treated with Everolimus] results in increased cleavage of PARP1 protein (PMID 28947240)
- rucaparib promotes the reaction [the compound results in increased cleavage of PARP1 protein] (PMID 32927276)

Effects on cell and tissue processes:
- [the compound co-treated with Everolimus] results in increased apoptotic process, in MCF-7 Cells (PMID 28947240)
- [the compound co-treated with GSK923295] results in increased apoptotic process, in A549 Cells (PMID 38258067)
- [the compound co-treated with GSK923295] results in increased apoptotic process, in A549 Cells, Spheroids, Cellular (PMID 38258067)
- [the compound co-treated with Vorinostat] results in increased apoptotic process, in B-Lymphocytes, Cell Line, Tumor (PMID 21652541)
- the compound results in increased apoptotic process, in B-Lymphocytes, Cell Line, Tumor (PMID 21652541)
- the compound results in increased apoptotic process, in Breast, Cell Line, Tumor (PMID 28947240)
- dactolisib promotes the reaction [the compound results in increased cell death], in MCF-7 Cells (PMID 27737796)
- dactolisib promotes the reaction [the compound results in increased cell death], in Breast, Cell Line, Tumor (PMID 27737796)
- [MTOR protein affects the susceptibility to the compound] which affects cell death, in MCF-7 Cells (PMID 28947240)
- [the compound co-treated with Everolimus] results in increased cell death, in MCF-7 Cells (PMID 28947240)
- the compound promotes the reaction [BIRC5 protein affects cell death], in MCF-7 Cells (PMID 28947240)
- the compound promotes the reaction [GSK923295 results in increased cell death], in A549 Cells (PMID 38258067)
- the compound results in increased cell death, in Breast, Cell Line, Tumor (PMID 27737796)
- the compound results in increased cell death, in MCF-7 Cells (PMID 27737796)
- GSK923295 promotes the reaction [the compound results in decreased cell population proliferation], in A549 Cells (PMID 38258067)
- the compound promotes the reaction [GSK923295 results in decreased cell population proliferation], in A549 Cells (PMID 38258067)
- the compound results in decreased cell population proliferation, in A549 Cells (PMID 38258067)
- A-1210477 inhibits the reaction [hydroquinone inhibits the reaction [the compound results in decreased cellular metabolic process]], in U937 Cells (PMID 35561756)
- GSK923295 promotes the reaction [the compound results in decreased cellular metabolic process], in A549 Cells (PMID 38258067)
- GSK923295 promotes the reaction [the compound results in decreased cellular metabolic process], in A549 Cells, Spheroids, Cellular (PMID 38258067)
- hydroquinone inhibits the reaction [the compound results in decreased cellular metabolic process], in U937 Cells (PMID 35561756)
- [the compound co-treated with GSK923295] results in decreased cellular metabolic process, in A549 Cells, Spheroids, Cellular (PMID 38258067)
- the compound promotes the reaction [A-1210477 results in decreased cellular metabolic process], in U937 Cells (PMID 35561756)
- the compound promotes the reaction [GSK923295 results in decreased cellular metabolic process], in A549 Cells (PMID 38258067)
- the compound promotes the reaction [rucaparib results in decreased cellular metabolic process], in Ovary, Cell Line, Tumor (PMID 32927276)
- the compound results in decreased cellular metabolic process, in U937 Cells (PMID 35561756)
- the compound results in decreased cellular metabolic process, in A549 Cells (PMID 38258067)
- the compound results in decreased cellular metabolic process, in A549 Cells, Spheroids, Cellular (PMID 38258067)
- WEHI-539 inhibits the reaction [hydroquinone inhibits the reaction [the compound results in decreased cellular metabolic process]], in U937 Cells (PMID 35561756)
- WEHI-539 promotes the reaction [the compound results in decreased cellular metabolic process], in U937 Cells (PMID 35561756)
- the compound inhibits the reaction [GSK923295 results in increased negative regulation of cell cycle], in A549 Cells (PMID 38258067)
- [the compound co-treated with Vorinostat] results in decreased regulation of mitochondrial membrane potential, in B-Lymphocytes, Cell Line, Tumor (PMID 21652541)

Compound: navitoclax (MeSH C528561)
